MNXR164098: 3,6-anhydro-alpha-L-galactose dehydrogenase

Reaction: NAD(P) + 3,6-anhydro-alpha-L-galactopyranose + H2O = 3,6-anhydro-L-galactonate + NAD(P)H
Not balanced or not checked.
Compounds:
- NAD(P) (MNXM137; metacycM:NAD-P-OR-NOP), C21H25N7O14P2*, charge -1, SMILES [*]O[C@@H]1[C@H](O)[C@@H](COP(=O)([O-])OP(=O)([O-])OC[C@H]2O[C@@H]([N+]3=CC=CC(C(N)=O)=C3)[C@H](O)[C@@H]2O)O[C@H]1N1C=NC2=C(N)N=CN=C21
- 3,6-anhydro-alpha-L-galactopyranose (MNXM738786; chebi:83433), C6H10O5, charge 0, SMILES O[C@H]1[C@@H]2OC[C@H](O[C@H]1O)[C@H]2O
- H2O (WATER; mnx:WATER), H2O, charge 0, SMILES [H]O[H]
- 3,6-anhydro-L-galactonate (MNXM145639; chebi:83435), C6H9O6, charge -1, SMILES O=C([O-])[C@@H](O)[C@@H]1OC[C@H](O)[C@H]1O
- NAD(P)H (MNXM162231; metacycM:NADH-P-OR-NOP), C21H26N7O14P2*, charge -2, SMILES [*]O[C@@H]1[C@H](O)[C@@H](COP(=O)([O-])OP(=O)([O-])OC[C@H]2O[C@@H](N3C=CCC(C(N)=O)=C3)[C@H](O)[C@@H]2O)O[C@H]1N1C=NC2=C1N=CN=C2N
EC numbers: 1.2.1.92 (3,6-anhydro-alpha-L-galactose dehydrogenase)

The same reaction in each source database:
- MetaCyc RXN-18853: 3,6-anhydro-alpha-L-galactopyranose + NAD(P)+ + H2O => 3,6-anhydro-L-galactonate + NAD(P)H + 2 H+
- ModelSEED rxn45737: H2O + 3,6-anhydro-alpha-L-galactopyranose + NAD-P-OR-NOP = 2 H+ + NADH-P-OR-NOP + 3,6-anhydro-L-galactonate
